Reaction: H2O + 2-Aminobenzoyl-KLRSNKQ-N-(2,4-dinitrophenyl)ethylenediamine <-> SNKQ-N-(2,4-dinitrophenyl)ethylenediamine + 2-Aminobenzoyl-KLR (SABIO-RK)

Homo sapiens: Serine endopeptidases (EC 3.4.21), KLK6 (Q92876). Source: Substrate specificity of human kallikrein 6: salt and glycosaminoglycan activation effects (PMID 16321973).
  H2O + 2-Aminobenzoyl-KLRSNKQ-N-(2,4-dinitrophenyl)ethylenediamine => 2-Aminobenzoyl-KLR + SNKQ-N-(2,4-dinitrophenyl)ethylenediamine; recombinant; pH 7.5, 37 °C; concentration(2-Aminobenzoyl-KLRSNKQ-N-(2,4-dinitrophenyl)ethylenediamine) 1e-07 to 1e-05 M, Km(2-Aminobenzoyl-KLRSNKQ-N-(2,4-dinitrophenyl)ethylenediamine) 6.3e-06 M, kcat/Km(2-Aminobenzoyl-KLRSNKQ-N-(2,4-dinitrophenyl)ethylenediamine) 7.62e+05 M^-1 s^-1, kcat 4.8 s^-1, concentration(unknown compound) 7.5e-09 to 1.5e-08 M
  H2O + 2-Aminobenzoyl-KLRSNKQ-N-(2,4-dinitrophenyl)ethylenediamine => SNKQ-N-(2,4-dinitrophenyl)ethylenediamine + 2-Aminobenzoyl-KLR; recombinant; pH 9, 37 °C; concentration(unknown compound) 7.5e-09 to 1.5e-08 M, kcat/Km(2-Aminobenzoyl-KLRSNKQ-N-(2,4-dinitrophenyl)ethylenediamine) 2.31e+05 M^-1 s^-1, concentration(2-Aminobenzoyl-KLRSNKQ-N-(2,4-dinitrophenyl)ethylenediamine) 1e-07 to 1e-05 M, Km(2-Aminobenzoyl-KLRSNKQ-N-(2,4-dinitrophenyl)ethylenediamine) 2.6e-06 M, kcat 0.6 s^-1